Relations of Homo sapiens KRT6A in Comparative Toxicogenomics Database, through Pathway Commons
Pathway Commons computed the links between genes from records about chemicals. Many just mean that two genes share a chemical or a treatment in the cited papers.

KRT6A has its expression controlled by BMP4 [PMID 34480604]; EGF [PMID 34480604]; FGF1 [PMID 34480604]; FGF2 [PMID 34480604]; FGF9 [PMID 34480604]; HGF [PMID 34480604]; INHBA [PMID 34480604]; TGFB1 [PMID 30165855]; WNT3A [PMID 34480604].
KRT6A has its state changed by ABCG2 [PMID 23896426, 37660740]; CA1 [PMID 23720494, 23896426]; EGF [PMID 1502195, 23896426]; ESR1 [PMID 23896426, 31689473]; FLOT1 [PMID 22669515, 25895662]; FLOT2 [PMID 22669515, 25895662]; GCLC [PMID 23896426]; HSPA1B [PMID 16513158, 23896426]; IFNA1 [PMID 16005709, 23896426]; IFNA13 [PMID 16005709, 23896426]; IFNG [PMID 19306086, 23896426]; IL1A [PMID 1502195, 9278552, 23896426]; IL1B [PMID 1502195, 23896426]; IL6 [PMID 16513158, 20471814, 21333594, 23896426]; LEP [PMID 10965932, 23896426]; MCOLN1 [PMID 20864526, 23896426]; MIR182 [PMID 22045813, 23896426]; MIR183 [PMID 22045813, 23896426]; MIR96 [PMID 22045813, 23896426]; MT1A [PMID 22995156, 23896426]; MT2A [PMID 20303360, 21328412, 23896426]; NBDY [PMID 23720494, 23896426]; NGB [PMID 19154338, 23896426]; PPCDC [PMID 23720494, 23896426]; PSEN1 [PMID 21239495, 23896426].
KRT6A has its state changed by SLC11A2 [PMID 12388109, 19306086, 22562489, 23896426, 28904291]; SLC30A1 [PMID 18615482, 23896426]; SLC30A2 [PMID 17065149, 17126599, 17349999, 19494234, 19496757, 23896426]; SLC30A3 [PMID 17349999, 23896426]; SLC30A5 [PMID 17234632, 23896426]; SLC30A8 [PMID 16984975, 23896426]; SLC39A1 [PMID 11301334, 12888280, 14525987, 15322118, 17126599, 23896426 and 1 more]; SLC39A14 [PMID 23896426, 28904291]; SLC39A4 [PMID 12801924, 14709598, 15322118, 17126599, 17202136, 23896426]; SLC39A6 [PMID 12839489, 17126599, 18272141, 23896426]; SLC39A8 [PMID 18390834, 22345571, 23896426, 26102734, 34822840]; SLC47A1 [PMID 23896426, 27871888]; SLC47A2 [PMID 23896426, 27871888]; TNF [PMID 7532385, 16513158, 19306086, 22345571, 23896426]; TRPM7 [PMID 23896426, 30770447, 32080757]; TRPV5 [PMID 23896426, 23968883]; TRPV6 [PMID 21146870, 23896426, 23968883].
KRT6A is affected by 1-chloro-2,4-dinitrobenzene; 17beta-estradiol [PMID 17404688, 19619570, 20660070, 23019147, 30165855]; 2,3,7,8-tetrachlorodibenzodioxine [PMID 16704738, 17035482, 19619570, 37788135]; 2,3-dimethoxynaphthalene-1,4-dione [PMID 37788135]; 5-aza-2'-deoxycytidine [PMID 21095227]; 5-fluorouracil [PMID 16584549]; 9-cis-retinoic acid [PMID 15982314]; Arsenic [PMID 18414623]; Arsenic Trioxide [PMID 15949261]; CGP 52608 [PMID 28238834]; CHIR 99021 [PMID 34480604]; L-ascorbic acid [PMID 34480604]; L-ascorbic acid 2-phosphate [PMID 34480604]; N(alpha)-methyl-L-tryptophan [PMID 31054353]; N-acetyl-L-cysteine [PMID 20932892]; O-methyleugenol [PMID 32234424]; XAV939 [PMID 34480604]; Zinc deficiency; all-trans-4-oxoretinoic acid [PMID 15982314]; all-trans-retinoic acid [PMID 15982314]; arotinoid acid [PMID 34480604]; arsenite(3-) [PMID 28501331]; benzo[a]pyrene [PMID 23735875, 27901495, 31255691, 32234424]; bisphenol A [PMID 29718440, 31601247]; cadmium atom [PMID 18414623].
KRT6A is affected by calcitriol [PMID 26485663]; chloropicrin [PMID 26352163]; cortisol [PMID 34480604]; cyclosporin A [PMID 33631201]; dibenzo[a,l]pyrene [PMID 31255691]; isotretinoin [PMID 15982314]; lasalocid [PMID 37788135]; nickel atom [PMID 24768652]; perfluorooctanoic acid [PMID 37738295]; pioglitazone [PMID 30031879]; potassium dichromate [PMID 23718831]; progesterone [PMID 17404688, 20660070]; silicon dioxide [PMID 25895662]; sodium arsenite [PMID 12016162, 21457566, 34032870]; thapsigargin [PMID 21692457]; titanium dioxide [PMID 20932892]; troglitazone [PMID 32822399].
KRT6A is in a complex with RORA.